Reaction: 3 Hydroxydodecanoic acid + CoA = (3R)-3-hydroxydodecanoyl-CoA + H2O
Not balanced or not checked.
Compounds:
- 3 Hydroxydodecanoic acid (MNXM1092442; biggM:R_3hdda)
- CoA (MNXM727276; chebi:57287), C21H32N7O16P3S, charge -4, SMILES CC(C)(COP(=O)([O-])OP(=O)([O-])OC[C@H]1O[C@@H](N2C=NC3=C2N=CN=C3N)[C@H](O)[C@@H]1OP(=O)([O-])[O-])[C@@H](O)C(=O)NCCC(=O)NCCS
- (3R)-3-hydroxydodecanoyl-CoA (MNXM4926; chebi:74276), C33H54N7O18P3S, charge -4, SMILES CCCCCCCCC[C@@H](O)CC(=O)SCCNC(=O)CCNC(=O)[C@H](O)C(C)(C)COP(=O)([O-])OP(=O)([O-])OC[C@H]1O[C@@H](N2C=NC3=C2N=CN=C3N)[C@H](O)[C@@H]1OP(=O)([O-])[O-]
- H2O (WATER; mnx:WATER), H2O, charge 0, SMILES [H]O[H]

The same reaction in each source database:
- BiGG: Coenzyme A + H+ + 3 Hydroxydodecanoic acid = H2O H2O + (R)-3-Hydroxydodecanoyl-CoA

Names: R hydroxy acyl CoA thioesterase C120

Source identifiers: BiGG RHACOAE120
MetaNetX MNXR162544
